Type: protein
Organism: Homo sapiens

Curated causal relations that act on it:
- MDM2 (E3 ubiquitin-protein ligase Mdm2) destabilizes [this protein] by ubiquitination.
  Evidence (PMID 24174547; Homo sapiens): Furthermore, we also demonstrated that [this protein] is a substrate for HDM2-mediated ubiquitination and proteasomal degradation. The interaction of [this protein] and HDM2 drives HDM2 mediated [this protein] polyubiquitination and proteasomal degradation.

Regulated entity: RPL6
Identifier: Q02878
Protein name: Large ribosomal subunit protein eL6